MNXR119484: reaction in the MetaNetX namespace

Reaction: fusicocca-1,10(14)-diene-8beta,16-diol (MNXM148247) = fusicoccin P (MNXM148249)
Not balanced or not checked.
Compounds:
- fusicocca-1,10(14)-diene-8beta,16-diol (MNXM148247; metacycM:CPD-16838), C20H32O2, charge 0, SMILES CC(C)C1=C2CC(O)[C@H](C)[C@@H]3CCC(CO)/C3=C/[C@@]2(C)CC1
- fusicoccin P (MNXM148249; metacycM:CPD-16839), C27H44O9, charge 0, SMILES COC[C@H]1CC[C@@H]2/C1=C\[C@]1(C)C(=C(C(C)C)C[C@@H]1O)[C@@H](O[C@H]1O[C@H](CO)[C@@H](O)[C@H](O)[C@H]1O)[C@H](O)[C@@H]2C

The same reaction in each source database:
- MetaCyc RXN-15602: fusicocca-1,10(14)-diene-8beta,16-diol => fusicoccin P
- ModelSEED rxn46218: fusicocca-1,10(14)-diene-8beta,16-diol = fusicoccin P
